SERINC3: innate immunity interactions
Curated in InnateDB. Organism: Homo sapiens.

SERINC3 interacts with ELAVL1 (physical association; SERINC3 rna). anti bait coimmunoprecipitation, epithelial cell, cervical cancer cell line, PMID 19322201